# Alanine/serine/cysteine transporter 2
Class: transporter
Family: Alanine/serine/cysteine transporter subfamily
Genes: human SLC1A5; mouse Slc1a5; rat Slc1a5

Ligands:
benzylcysteine (inhibitor, inhibition, non-selective; pKi 3.1; human; PMID 15107471)
benzylserine (inhibitor, inhibition, non-selective; pKi 3.0; human; PMID 15107471)
compound 25e [PMID: 38217503] (inhibitor, inhibition; pIC50 5.3; human; PMID 38217503)
p-nitrophenyl glutamyl anilide (inhibitor, inhibition, non-selective; pKi 4.3; rat; PMID 15670919)

Rank order of potency: L-alanine = L-serine = L-cysteine (low Vmax) = L-threonine = L-glutamine = L-asparagine >> L-methionine ≅ glycine ≅ L-leucine > L-valine > L-glutamic acid (enhanced at low pH) (Human)